Benzyl Alcohol
Mus musculus, Comparative Toxicogenomics Database, MeSH D019905

Effects on cell and tissue processes:
- Benzyl Alcohol results in decreased cellular metabolic process, in Neural Stem Cells (PMID 30808901)
- [2-chloroethyl ethyl sulfide affects metabolic process] which results in increased abundance of Benzyl Alcohol, in Plasma (PMID 34534560)
